Organism: Shewanella loihica (strain ATCC BAA-1088 / PV-4)

Sub-pathway: L-leucine from 3-methyl-2-oxobutanoate
Step 1 of 4: 2-isopropylmalate synthase, gene leuA (Shew_3472), UniProt A3QIP0, EC 2.3.3.13
  3-methyl-2-oxobutanoate + acetyl-CoA + H2O = (2S)-2-isopropylmalate + CoA + H(+) [RHEA:21524]
  Cofactors: Mn(2+)
  Location: Cytoplasm
  Function: Catalyzes the condensation of the acetyl group of acetyl-CoA with 3-methyl-2-oxobutanoate (2-ketoisovalerate) to form 3-carboxy-3-hydroxy-4-methylpentanoate (2-isopropylmalate).
  Evidence for the pathway: by sequence model
Step 2 of 4: 3-isopropylmalate dehydratase large subunit, gene leuC (Shew_3470), UniProt A3QIN8, EC 4.2.1.33
  (2R,3S)-3-isopropylmalate = (2S)-2-isopropylmalate [RHEA:32287]
  Cofactors: [4Fe-4S] cluster
  Evidence for the pathway: by sequence model
Step 2 of 4: 3-isopropylmalate dehydratase small subunit, gene leuD (Shew_3469), UniProt A3QIN7, EC 4.2.1.33
  (2R,3S)-3-isopropylmalate = (2S)-2-isopropylmalate [RHEA:32287]
  Evidence for the pathway: by sequence model

Pathway: L-leucine biosynthesis (amino-acid biosynthesis) in Shewanella loihica (strain ATCC BAA-1088 / PV-4).
